A KEGG ortholog group

[Functional classification]
* KEGG Orthology (KO) > Brite Hierarchies > Protein families: metabolism > Peptidases and inhibitors
* Peptidases and inhibitors > Serine peptidases > Family S10

The ortholog described above: serine carboxypeptidase-like clade I
KEGG ortholog K16296
Symbol: SCPL-I
EC: 3.4.16.-

[Genes in model organisms]
* Arabidopsis thaliana (thale cress): scpl18, scpl6, scpl3, scpl5, scpl2, scpl4, SCPL12, AT2G22960, SCPL11, SCPL13, scpl10, SCPL9, SCPL7, scpl17, scpl16, scpl14, SCPL15, scpl21, scpl20, scpl1
* Oryza sativa japonica (Japanese rice): 107275596, 107276283, 107276517, 107277598, 4330362, 4335083, 4335479, 4347941, 4347942, 4350396, 4350401, 4350472, 4350473, CBP1, 9267355, 9268942, 9269030, 9270332, 9271773

[References]
* Fraser CM et al. An expression and bioinformatics analysis of the Arabidopsis serine carboxypeptidase-like gene family. Plant Physiol 138:1136-48 (2005) doi:10.1104/pp.104.057950
* Li X et al. The ARABIDOPSIS accession Pna-10 is a naturally occurring sng1 deletion mutant. Mol Plant 3:91-100 (2010) doi:10.1093/mp/ssp090
